Organism: Staphylococcaceae
Source: RegPrecise 3
Regulator type: RNA regulatory element
Genomes: Staphylococcus aureus subsp. aureus N315 (5 genes); Staphylococcus epidermidis ATCC 12228 (5 genes); Staphylococcus haemolyticus JCSC1435 (5 genes); Staphylococcus saprophyticus subsp. saprophyticus ATCC 15305 (5 genes); Staphylococcus carnosus subsp. carnosus TM300 (5 genes); Macrococcus caseolyticus JCSC5402 (5 genes); Staphylococcus capitis SK14 (5 genes)

Regulated gene orthologs, most conserved first:
- ribU (Substrate-specific component RibU of riboflavin ECF transporter): 7 of 7 genomes (SA1316, SE1174, SH1427, SSP1262, Sca_1116, MCCL_1136, STACA0001_1730)
- ribD (Diaminohydroxyphosphoribosylaminopyrimidine deaminase (EC 3.5.4.26) / 5-amino-6-(5-phosphoribosylamino)uracil reductase (EC 1.1.1.193)): 7 of 7 genomes (SA1589, SE1441, SH1153, SSP0995, Sca_1375, MCCL_1455, STACA0001_0662)
- ribE (Riboflavin synthase alpha chain (EC 2.5.1.9)): 7 of 7 genomes (SA1588, SE1440, SH1154, SSP0996, Sca_1374, MCCL_1454, STACA0001_0661)
- ribBA (3,4-dihydroxy-2-butanone 4-phosphate synthase / GTP cyclohydrolase II (EC 3.5.4.25)): 7 of 7 genomes (SA1587, SE1439, SH1155, SSP0997, Sca_1373, MCCL_1453, STACA0001_0660)
- ribH (6,7-dimethyl-8-ribityllumazine synthase (EC 2.5.1.9)): 7 of 7 genomes (SA1586, SE1438, SH1156, SSP0998, Sca_1372, MCCL_1452, STACA0001_0659)

Regulog: FMN - Staphylococcaceae
Biological process: Riboflavin biosynthesis
Effector: Flavin mononucleotide
Regulator family: RF00050
